# 3beta-(1-Pyrrolidinyl)-5alpha-pregnane-11,20-dione
KEGG compound C15013

[Properties]
  Formula: C25H39NO2
  Exact mass: 385.2981
  Mol weight: 385.58

[Cross-references]
  PubChem: 17396010
  ChEBI: 79536
  NIKKAJI: J2.791.533G
